fructose-bisphosphatase
KEGG ortholog K28849
Symbol: gpm2
EC: 3.1.3.11

Reactions catalysed:
- D-Fructose 1,6-bisphosphate + H2O <=> D-Fructose 6-phosphate + Orthophosphate (R00762)

Pathways:
- Glycolysis / Gluconeogenesis (map00010)
- Pentose phosphate pathway (map00030)
- Fructose and mannose metabolism (map00051)
- Metabolic pathways (map01100)
- Biosynthesis of secondary metabolites (map01110)
- Microbial metabolism in diverse environments (map01120)

Modules:
- Gluconeogenesis, oxaloacetate => fructose-6P (M00003)

Genes in model organisms:
- Mycobacterium tuberculosis H37Rv: gpm2
